Relations of Homo sapiens RNF7 in Comparative Toxicogenomics Database, through Pathway Commons
Gene-to-gene relations here were derived automatically, often by joining two papers through a shared chemical. They need not mean that one gene acts on the other.

RNF7 catalyses a step that precedes the step catalysed by IL1B [PMID 17240529].
RNF7 changes the state of ATP5PF [PMID 15949477, 17240529]; BCL2 [PMID 17136320, 17240529]; BID [PMID 17240529, 19464277, 23660334]; CASP3 [PMID 17240529, 19464277, 23660334, 26884717]; IL2 [PMID 17240529, 22429591]; JUN [PMID 17240529]; MMP2 [PMID 11929863, 17240529, 17561096]; PARP1 [PMID 17240529, 24100277]; PRNP [PMID 17240529, 19697239]; PTK2 [PMID 16124896, 17240529, 17888894, 19464277, 22440610, 22710416 and 2 more]; TP53 [PMID 17136320, 17240529, 22886373].
RNF7 controls consumption of ethanol [PMID 17240529].
RNF7 controls production of reactive oxygen species [PMID 17240529].
RNF7 has its state changed by AQP7 [PMID 11972053, 32406909]; AQP9 [PMID 11972053, 19341753, 32406909]; AS3MT [PMID 28537708, 32406909]; CTSL [PMID 23968587, 32406909]; GSTO1 [PMID 16930657, 32406909]; OGA; PNP [PMID 12928150, 19248796, 32406909]; SLCO1B1 [PMID 16479312, 32406909].
RNF7 is affected by Arsenic [PMID 25304211]; CGP 52608 [PMID 28238834]; Lactic Acid [PMID 30851411]; N(alpha)-methyl-L-tryptophan [PMID 31054353]; Resveratrol [PMID 23557933]; all-trans-retinoic acid [PMID 17218384]; arsenite(3-) [PMID 32406909]; cobalt dichloride [PMID 16874460]; cyclosporin A [PMID 25562108]; doxorubicin [PMID 29803840]; enzyme inhibitor [PMID 23301498]; ivermectin [PMID 32959892]; lead(0) [PMID 19921347]; methyl methanesulfonate [PMID 23649840]; ozone [PMID 35430440]; paracetamol [PMID 22230336]; sodium arsenite [PMID 29319823]; valproic acid [PMID 28001369].
RNF7 is in a complex with G3BP1; RORA.